Organism: Homo sapiens
Source: PhosphoSitePlus disease-associated sites

Proteins with increased modification (1):
- SP1 (Sp1 transcription factor): S59-p increased; PMID 28574228

Disease: CCA
